MNXR146113: Phenylpropanoate Dioxygenase

Reaction: NADH + 3-phenylpropanoate + H(+) + O2 = Cis-3-(3-carboxyethyl)-3,5-cyclohexadiene-1,2-diol + NAD(+)
Mass and charge balanced.
EC numbers: 1.14.12.19 (3-phenylpropanoate dioxygenase)

The same reaction in each source database:
- BiGG PPPNDO (Phenylpropanoate Dioxygenase): Cis-3-(3-carboxyethyl)-3,5-cyclohexadiene-1,2-diol + Nicotinamide adenine dinucleotide = H+ + Nicotinamide adenine dinucleotide - reduced + O2 O2 + Phenylpropanoate
- VMH PPPNDO: O2 + h + Nicotinamide adenine dinucleotide - reduced + Phenylpropanoate => Nicotinamide adenine dinucleotide + cis-3-(3-carboxyethyl)-3,5-cyclohexadiene-1,2-diol
